Enzyme class EC 1.18.6.-: Oxidoreductases > Acting on iron-sulfur proteins as donors > With dinitrogen as acceptor

Members:

- EC 1.18.6.1: nitrogenase. N2 + 8 reduced [2Fe-2S]-[ferredoxin] + 16 ATP + 16 H2O = H2 + 8 oxidized [2Fe-2S]-[ferredoxin] + 2 NH4(+) + 16 ADP + 16 phosphate + 6 H(+)
- EC 1.18.6.2: vanadium-dependent nitrogenase. N2 + 12 reduced [2Fe-2S]-[ferredoxin] + 40 ATP + 40 H2O = 3 H2 + 12 oxidized [2Fe-2S]-[ferredoxin] + 2 NH4(+) + 40 ADP + 40 phosphate + 26 H(+)
